Regulon: YfmP regulon
Organism: Bacillus subtilis subsp. subtilis str. 168
Source: RegPrecise 3
Regulator type: Transcription factor
Regulation mode: repressor
Size: 2 genes in 1 operons
Method: comparative genomics reconstruction; positions are relative to the first gene's start codon
Biological process: Metal efflux
Regulator family: MerR
Regulator locus tag: BSU07390
Regulog: YfmP - Bacillales

Regulated operons:
- yfmP-yfmO. Site: AACTTAACGTTTACGTTAAGGT at -68 (score 7). Genes: yfmP (BSU07390): transcriptional regulator of metal efflux transporter expression, MerR family; yfmO (BSU07400): Metal efflux transporter, MFS_1 family.
